trehalose biosynthesis I

Organisms with evidence: Zea mays, Arabidopsis thaliana, Selaginella lepidophylla
Source: PlantCyc 17.0

Identifier: TRESYN-PWY
Pathway class: Trehalose Biosynthesis
Expected taxonomic range: Viridiplantae
References: PMID 20534735, 19343710, 16688177, 19545151, 11520870, 16553896, 15667325, 4377836, 11851922, 11701378

Summary:
General Information: α,α-trehalose is a disaccharide widespread among microorganisms and invertebrates [PMID 4377836], where it plays a role in stress protection, particularly with regard to desiccation, freezing, and heat stress [PMID 2256682, 9302019]. Until recently, it was thought that plants did not produce trehalose. However, using GC-MS and NMR analysis, trehalose was shown to be produced in Arabidopsis [PMID 11520870]. In fact, an Arabidopsis mutant with a T-DNA insertion disrupting AtTPS1 is embryo lethal, indicating that trehalose synthesis plays an essential role in plants [PMID 11851922]. The biosynthesis pathway is the same for all species and comprises two steps: the formation of α,α-trehalose 6-phosphate from glucose and glucose 6-phosphate by a trehalose-6-phosphate synthase (TPS) and the conversion of this compound into trehalose by a trehalose-phosphatase (TPP). In Arabidopsis, a large number of genes were shown to be structurally related to both TPSs and TPPs [PMID 11701378], however, only a handful have been shown so far to possess those activities [PMID 11520870].

Steps:
1. UDP-α-D-glucose + D-glucopyranose 6-phosphate => α,α-trehalose 6-phosphate + UDP + H+ (EC 2.4.1.15; TREHALOSE6PSYN-RXN)
   enzyme: alpha,alpha-trehalose-phosphate synthase (UDP-forming) [Arabidopsis thaliana], encoded by TPS6 (AT1G68020)
   enzyme: alpha,alpha-trehalose-phosphate synthase (UDP-forming) [Arabidopsis thaliana], encoded by TPS1 (AT1G78580); located in cytoplasm; evidence: PMID 11520870, 11701378
   enzyme: trehalose-6-phosphate synthase [Selaginella lepidophylla], encoded by G4FS-16
2. α,α-trehalose 6-phosphate + H2O => α,α-trehalose + phosphate (EC 3.1.3.12; TREHALOSEPHOSPHA-RXN)
   enzyme: trehalose-phosphatase [Arabidopsis thaliana], encoded by TPPA (AT5G51460), TPS6 (AT1G68020), TPPB (AT1G78090)

Genes (5): TPS6, TPS1, G4FS-16, TPPA, TPPB
